Protoheme biosynthesis in Hordeum vulgare (Barley)

Class: Porphyrin-containing compound metabolism

Sub-pathway: protoheme from protoporphyrin-IX
Step 1 of 1: Ferrochelatase-2, chloroplastic, gene HEMH, UniProt P42045, EC 4.98.1.1
  heme b + 2 H(+) = protoporphyrin IX + Fe(2+) [RHEA:22584]
  Location: Plastid, chloroplast
